Organism: Homo sapiens
Source: HGNC, mainclass

Members (12):
SLC38A1, SLC38A10, SLC38A11, SLC38A2, SLC38A3, SLC38A4, SLC38A5, SLC38A6, SLC38A7, SLC38A8, SLC38A9, TMEM104

Category: Solute carrier family 38